malabaricone B
Mus musculus, Comparative Toxicogenomics Database, MeSH C071788

Interactions in context:
- malabaricone B promotes the reaction [Indomethacin results in increased expression of EGFR protein] (PMID 17977527)
- malabaricone B inhibits the reaction [Indomethacin results in decreased expression of PTGS1 protein] (PMID 17977527)
- malabaricone B inhibits the reaction [Indomethacin results in decreased expression of PTGS2 protein] (PMID 17977527)
